Pathway figure: Hypothesized model of lipofuscin prevention by C20-D3-vitamin A
Paper: C20-D3-vitamin A Slows Lipofuscin Accumulation and Electrophysiological Retinal Degeneration in a Mouse Model of Stargardt Disease. Li Ma, et al. J Biol Chem. 2011 Mar 11;286(10):7966-7974. PMC3048683, F7
Automatic matches of the figure's words to Homo sapiens gene names (unchecked): ABCA4

Caption: Hypothesized model of lipofuscin prevention by C20-D3-vitamin A. Pathways for retinaldehyde/phosphatidylethanolamine Schiff base (Retinaldehyde-PE) clearance from the disk lumen. The shaded area represents the disk lumen. Clearance pathways are marked 1–5. Arrows going outside the gray area represent movement out of the disk lumen. In theory, the retinaldehyde-PE Schiff base that forms in the rod outer segment after photon isomerization may follow several pathways: 1) it can react to form A2E leading to lipofuscin; 2) it may be actively (ABCA4 mediated) or passively (diffusion) transported out of the disk lumen; 3) it may dissociate back to retinaldehyde and PE and retinaldehyde may then be actively or passively transported out of the disk lumen (); 4) it may isomerize, dissociate and the generated 11-cis-retinaldehyde may recombine with opsin to form rhodopsin () or 11-cis-retinaldehyde and its other isomers may be actively or passively transported out of the disk lumen; and lastly 5) it may be delivered to the RPE directly when the outer segment is phagocytosed. In pathways 2–5 retinaldehyde can presumably be reincorporated back into the visual cycle. Once outside the disk lumen retinaldehyde can be reduced to retinol. In the case of ABCA4 defects leading to Stargardt disease pathway two is slowed resulting in, presumably, an increase in pathway one leading initially to vitamin A dimerization, lipofuscin formation and ultimately vision loss. By the incorporation of deuterium atoms at the C20 position of vitamin A, we have shown in prior work that pathway one becomes higher in energy, and as a result is slowed down. This should allow more time for retinaldehyde to be re-incorporated into the visual cycle via pathways 2–5. Through this mechanism, the use of C20-deuterated vitamin A may be an effective methodology toward mitigating the clinical consequences of alterations in the ABCA4 gene.
